Automatic matches of the figure's words to Homo sapiens gene names (unchecked): CBL, CHRDL1, TCN1

Caption: Fig. 1: Cobalamin metabolism and corresponding causes of deficiency. Causes of cobalamin deficiency are shown in blue. The metabolic pathway starts when (1) dietary cobalamin (Cbl), obtained through animal foods, enters the stomach bound to animal proteins (P). (2) Pepsin and hydrochloric acid (HCl) in the stomach sever the animal protein, releasing free cobalamin. Most of the free cobalamin is then bound to R-protein (R), which is released from the parietal and salivary cells. Intrinsic factor (IF) is also secreted in the stomach, but its binding to cobalamin is weak in the presence of gastric and salivary R-protein. (3) In the duodenum, dietary cobalamin bound to R-protein is joined by cobalamin–R-protein complexes that have been secreted in the bile. Pancreatic enzymes degrade both biliary and dietary cobalamin–R-protein complexes, releasing free cobalamin. (4) The cobalamin then binds with intrinsic factor. The cobalamin–intrinsic factor complex remains undisturbed until the distal 80 cm of the ileum, where (5) it attaches to mucosal cell receptors (cubilin) and the cobalamin is bound to transport proteins known as transcobalamin I, II and III (TCI, TCII and TCIII). Transcobalamin II, although it represents only a small fraction (about 10%) of the transcobalamins, is the most important because it is able to deliver cobalamin to all cells in the body. The cobalamin is subsequently transported systemically via the portal system. (6) Within each cell, the transcobalamin II–cobalamin complex is taken up by means of endocytosis and the cobalamin is liberated and then converted enzymatically into its 2 coenzyme forms, methylcobalamin and adenosylcobalamin (this process is shown in greater detail in Fig. 2).*Nitrous oxide, a general anesthetic, causes multiple defects in cobalamin use, most of which are intracellular and clinically relevant only in people who have low or borderline-low serum cobalamin levels. Photo: Christine Kenney
Paper: Vitamin B12 (cobalamin) deficiency in elderly patients. Emmanuel Andrès, et al. CMAJ. 2004 Aug 3;171(3):251-259. PMC490077
Pathway figure: Vitamin B12 (cobalamin) deficiency in elderly patients
